Organism: Arabidopsis thaliana
Assembly: Heterotetramer

Components:
- myo-inositol hexakisphosphate (CHEBI:17401), 1 copy
- zinc(2+) (CHEBI:29105), 3 copies
- TIR1 (Protein TRANSPORT INHIBITOR RESPONSE 1, UniProt Q570C0), 1 copy
- ASK21 (SKP1-like protein 21, UniProt Q8LF97), 1 copy
- RBX1A (RING-box protein 1a, UniProt Q940X7), 1 copy
- CUL2 (Cullin-2, UniProt Q9SRZ0), 1 copy

Ligands: indole-3-acetic acid (IAA) (CHEBI:16411)
EC: 2.3.2.27
Evidence: biological system reconstruction evidence based on inference from background scientific knowledge used in manual assertion (ECO:0005547)
References: PMID 17410169, PMID 21554755

Complex: SCF(TIR1) ubiquitin ligase complex, variant CUL2-RBX1A-ASK21
Complex Portal accession: CPX-1577
Also called: CRL1 complex; Cullin-RING Ligase 1 complex; Cullin-RING ubiquitin Ligase 1 complex; Cullin-Really Interesting New Gene E3 Ligase 1; Cullin-RING E3 ubiquitin ligase 1; SCF-TIR1 ubiquitin-ligase complex

SCF-TIR1 is a member of the SCF (Skp1-Cullin-F-box) E3 ubiquitin ligase family, which catalyse the last step of ubiquitination cascade, promoting transfer of ubiquitin from an E2 enzyme to form a covalent bond with a substrate lysine. It perceives auxin signal and degrades Aux/IAA transcription repressors.

Properties: CUL2 is elongated and functions as a scaffold in the complex. ASK21 binds to the N-terminal region of CUL2 and acts as an adapter recruiting the F-box protein TIR1 which binds to indole-3-acetic acid (IAA) and the substrate, Aux/IAA transcription repressors. RBX1A binds to the C-terminal cullin-homology domain of CUL2 and recruits E2 enzyme. The leucine-rich repeat domain of TIR1 contains an inositol hexakisphosphate co-factor and recognizes auxin and the Aux/IAA polypeptide substrate through a single surface pocket. Anchored to the base of the TIR1 pocket, auxin binds to a partially promiscuous site. Docked on top of auxin, the Aux/IAA substrate peptide occupies the rest of the TIR1 pocket and completely encloses the hormone-binding site. By filling in a hydrophobic cavity at the protein interface, auxin enhances the TIR1-substrate interactions by acting as a molecular glue.

Gene Ontology: response to auxin (GO:0009733); SCF ubiquitin ligase complex (GO:0019005); auxin-activated signaling pathway (GO:0009734)